Pathway: menaquinone biosynthesis
Organism: Francisella tularensis subsp. tularensis (strain SCHU S4 / Schu 4)

Class: Quinol/quinone metabolism

Sub-pathway: menaquinol from 1,4-dihydroxy-2-naphthoate
Step 2 of 2: Ubiquinone/menaquinone biosynthesis C-methyltransferase UbiE, gene ubiE (FTT_1296), UniProt Q5NFE1, EC 2.1.1.163, 2.1.1.201
  a 2-demethylmenaquinol + S-adenosyl-L-methionine = a menaquinol + S-adenosyl-L-homocysteine + H(+) [RHEA:42640]
  a 2-methoxy-6-(all-trans-polyprenyl)benzene-1,4-diol + S-adenosyl-L-methionine = a 5-methoxy-2-methyl-3-(all-trans-polyprenyl)benzene-1,4-diol + S-adenosyl-L-homocysteine + H(+) [RHEA:28286]
  Function: Methyltransferase required for the conversion of demethylmenaquinol (DMKH2) to menaquinol (MKH2) and the conversion of 2-polyprenyl-6-methoxy-1,4-benzoquinol (DDMQH2) to 2-polyprenyl-3-methyl-6-methoxy-1,4-benzoquinol (DMQH2).
  Evidence for the pathway: by sequence model
